TTTY4B (Homo sapiens): relations recorded in Comparative Toxicogenomics Database

TTTY4B is affected by benzo[a]pyrene [PMID 27901495]; zoledronic acid [PMID 24714768].